Reaction catalysed:
- alpha-L-rhamnosyl-(1->3)-alpha-D-galactosyl-1-diphospho-di-trans,octa-cis-undecaprenol + GDP-alpha-D-mannose = alpha-D-Man-(1->4)-alpha-L-Rha-(1->3)-alpha-D-Gal-di-trans,octa-cis-undecaprenyl diphosphate + GDP + H(+)
Rhea reactions: alpha-L-rhamnosyl-(1->3)-alpha-D-galactosyl-1-diphospho-di-trans,octa-cis-undecaprenol + GDP-alpha-D-mannose = alpha-D-Man-(1->4)-alpha-L-Rha-(1->3)-alpha-D-Gal-di-trans,octa-cis-undecaprenyl diphosphate + GDP + H(+) (RHEA:66956)
Pathways recorded on its proteins:
- Bacterial outer membrane biogenesis; LPS O-antigen biosynthesis (1)

Swiss-Prot proteins (1 in 1 organisms):
- Salmonella typhimurium (strain LT2 / SGSC1412 / ATCC 700720): rfbU (P26402)

This is EC 2.4.1.378, GDP-mannose:alpha-L-Rha-(1->3)-alpha-D-Gal-PP-Und alpha-1,4-mannosyltransferase.
Class: Transferases (EC 2.-.-.-) > Glycosyltransferases (EC 2.4.-.-) > Hexosyltransferases (EC 2.4.1.-)
Comments:
- The enzyme from Salmonella participates in the biosynthesis of the repeat unit of O antigens produced by strains that belong to the A, B, and D1 groups.
